MNXR102475: Linoleate desaturase (18:1(9Z)/18:4(5Z,9Z,12Z,15Z)) (PE)

Reaction: 2 NADH + Phosphatidylethanolamine (18:1(9Z)/18:3(5Z,9Z,12Z)) + O2 = Phosphatidylethanolamine (18:1(9Z)/18:4(5Z,9Z,12Z,15Z)) + 2 NAD(+) + 2 H2O
Not balanced or not checked.

The same reaction in each source database:
- BiGG PEDS1819Z1845Z9Z12Z15Z (Linoleate desaturase (18:1(9Z)/18:4(5Z,9Z,12Z,15Z)) (PE)): 2 H2O H2O + 2 Nicotinamide adenine dinucleotide + Phosphatidylethanolamine (18:1(9Z)/18:4(5Z,9Z,12Z,15Z)) = 2 Nicotinamide adenine dinucleotide - reduced + O2 O2 + Phosphatidylethanolamine (18:1(9Z)/18:3(5Z,9Z,12Z))
- ModelSEED rxn35019 (linoleate desaturase (18:1(9Z)/18:4(5Z,9Z,12Z,15Z)) (PE); R_PEDS1819Z1845Z9Z12Z15Z): 2 NADH + O2 + 2 H+ + phosphatidylethanolamine (18:1(9Z)/18:3(5Z,9Z,12Z)) = 2 H2O + 2 NAD + phosphatidylethanolamine (18:1(9Z)/18:4(5Z,9Z,12Z,15Z))
